Blood group A/B Lewis b antigen biosynthesis
KEGG network element N01664, Homo sapiens
Type: Reference

## Definition
[TypeIA,TypeIB] -- FUT3*Le -> [ALeb,BLeb]

## Steps
1. [TypeIA,TypeIB] ([Type IA glycolipid, Type IB glycolipid]) is converted or moved to [ALeb,BLeb] ([ALeb glycolipid, BLeb glycolipid]) by FUT3*Le (FUT3*).

## Variants
* 2525v1 (FUT3*Le)  FUT3 Le allele

## Metabolites
* Type IA glycolipid (G00042)
* Type IB glycolipid (G00039)
* ALeb glycolipid (G00043)
* BLeb glycolipid (G00040)

## Genes
* FUT3; fucosyltransferase 3 (Lewis blood group) (GeneID 2525)

## Network maps
* Blood group carbohydrate antigen biosynthesis (nt06035)

## Pathways
* Glycosphingolipid biosynthesis - lacto and neolacto series (hsa00601)

## References
* Jajosky RP et al. ABO blood group antigens and differential glycan expression: Perspective on the evolution of common human enzyme deficiencies. iScience 26:105798 (2023) PMID:36691627
